A compound

[Properties]
- Formula: C21H31FO3
- Exact mass: 350.2257
- Mol weight: 350.4674

This compound is 6beta-Fluoro-5alpha-hydroxypregnane-3,20-dione.
KEGG compound C15071

[Cross-references]
- PubChem: 17396068
- ChEBI: 79591
- NIKKAJI: J2.792.301A
